3 beta,15 beta,17 alpha-trihydroxy-5-pregnen-20-one
Sus scrofa, Comparative Toxicogenomics Database, MeSH C032092

Effects on cell and tissue processes:
- [deoxynivalenol affects regulation of cellular metabolic process] which results in decreased abundance of 3 beta,15 beta,17 alpha-trihydroxy-5-pregnen-20-one, in Intestinal Mucosa, Cell Line (PMID 35307453)
